Caption: 13C-Isotopomers of selected metabolic intermediates generated from [U-13C]glucose metabolism into lipogenic and glycogenic pathways. These include hepatic glucose-6-P—inferred from the analysis of newly synthesized glycogen; triose-P recruited for gluconeogenesis (GNG-triose-P)—inferred from the analysis of indirect pathway glycogen 13C-isotopomers; triose-P supplying glycerol-3-P for fatty acid esterification and acetyl-CoA units for de novo lipogenesis—inferred from the 13C-isotopomer analysis of newly synthesized triglyceride glycerol; and the acetyl-CoA pool supplying lipogenesis—inferred from the 13C-isotopomer analysis of newly synthesized fatty acids. For the metabolite carbon skeletons, the filled and unfilled circles represent 13C and 12C, respectively. The shading highlights those 13C-isotopomers that inform the enrichment of the lipogenic acetyl-CoA pool by [U-13C]acetyl CoA from both glycolytic precursor and fatty acid product perspectives, and the colors indicate isotopic enrichment equivalence (same color) or non-equivalence (different colors). For simplicity, in depicting the fatty acid labeling, only the 13C-isotopomers of the last two fatty acid carbons (representing the first acetyl-CoA moiety to be incorporated into de novo lipogenesis) are shown.
Paper: Integration of Liver Glycogen and Triglyceride NMR Isotopomer Analyses Provides a Comprehensive Coverage of Hepatic Glucose and Fructose Metabolism. Ivan Viegas, et al. Metabolites. 2022 Nov;12(11):1142. PMC9698123, F2
Pathway figure: Integration of Liver Glycogen and Triglyceride NMR Isotopomer Analyses Provides a Comprehensive Coverage of Hepatic Glucose and Fructose Metabolism
